A drug group

Class
- Antiviral

The drug group described above: COVID-19 vaccine
KEGG drug group DG03172

Members
- D11971  Tozinameran (JAN)  <JP/US>
- D12114  Elasomeran (JAN); Andusomeran (JAN); Elasomeran (JAN) and imelasomeran (JAN); Elasomeran (JAN) and davesomeran (JAN)  <JP/US>
- D12610  Ufrenmeran (JAN/INN); Tegrenmeran (JAN); Bemremeran (JAN)  <JP>
- D12115  COVID-19 vaccine (ChAdOx1-S [recombinant])
- D12129  COVID-19 vaccine (Ad26.COV2-S [recombinant])
- D12336  SARS-CoV-2 Spike glycoprotein vaccine antigen nvx-cov2373  <JP/US>
- D12738  Zapomeran (JAN/INN)  <JP>
